OPC4-CoA + Acetyl-CoA <=> CoA + 3-Oxo-OPC6-CoA
KEGG reaction R07895

## Equation
OPC4-CoA + Acetyl-CoA <=> CoA + 3-Oxo-OPC6-CoA

## Compounds
- CoA (C00010, C21H36N7O16P3S)
- Acetyl-CoA (C00024, C23H38N7O17P3S)
- 3-Oxo-OPC6-CoA (C16334, C37H58N7O19P3S)
- OPC4-CoA (C16335, C35H56N7O18P3S)

## Substrate-product pairs
- CoA / OPC4-CoA (RC00004)
- Acetyl-CoA / 3-Oxo-OPC6-CoA (RC00326)
- 3-Oxo-OPC6-CoA / OPC4-CoA (RC02728)

## Pathways
- alpha-Linolenic acid metabolism (map00592)
- Metabolic pathways (map01100)
- Biosynthesis of secondary metabolites (map01110)

## Modules
- Jasmonic acid biosynthesis (M00113)

## Enzymes
- acetyl-CoA C-acyltransferase (EC 2.3.1.16)

## Orthologs
- acetyl-CoA acyltransferase (fadA, fadI, K00632): E. coli fadI, fadA
- acetyl-CoA acyltransferase 1 (ACAA1, POT1, K07513): human ACAA1; budding yeast POT1; Arabidopsis PKT4, PKT3, KAT5
